Candidate Homo sapiens genes, from OCR of the figure and alias matching: HLA-DRB1, ACF, TRA, GAST, APP, AR, APC, FOS, MYC, BAX, INA, POLK

Caption: Enriched KEGG pathway for colorectal cancer.
Paper: Comprehensive Analysis of Immune Infiltrates of Ferroptosis-Related Long Noncoding RNA and Prediction of Colon Cancer Patient Prognoses. Wenzheng Chen, et al. J Immunol Res. 2022;2022:9480628. PMC8898846, F4
Pathway figure: Comprehensive Analysis of Immune Infiltrates of Ferroptosis-Related Long Noncoding RNA and Prediction of Colon Cancer Patient Prognoses
